# Selpercatinib (JAN/USAN/INN)
KEGG drug D11713
Also called: Retevmo (TN)

Properties
Formula: C29H31N7O3
Exact mass: 525.2488
Mol weight: 525.6015

Efficacy
Antineoplastic, Tyrosine kinase inhibitor

Diseases
Non-small cell lung cancer (RET fusion positive)
Medullary thyroid cancer (RET mutant)
Thyroid cancer (RET fusion positive)

Targets
RET* [HSA_VAR:5979v1 5979v2]
VEGFR1 (FLT1)
VEGFR3 (FLT4)

Pathways of the targets
Pathways in cancer (hsa05200)
Thyroid cancer (hsa05216)
Non-small cell lung cancer (hsa05223)
Central carbon metabolism in cancer (hsa05230)

Networks
Non-small cell lung cancer (nt06266)
Thyroid cancer (nt06274)

Metabolism
Enzyme: CYP3A4

Class
Antineoplastic
DG01918  Tyrosine kinase inhibitor
Metabolizing enzyme substrate
DG01633  CYP3A/CYP3A4 substrate
DG02913  CYP3A4 substrate

Classification
Anatomical Therapeutic Chemical (ATC) classification > L ANTINEOPLASTIC AND IMMUNOMODULATING AGENTS > L01 ANTINEOPLASTIC AGENTS > L01E PROTEIN KINASE INHIBITORS > L01EX Other protein kinase inhibitors > L01EX22 Selpercatinib
USP drug classification > Antineoplastics > Molecular Target Inhibitors > Selpercatinib
Therapeutic category of drugs in Japan > 4  Agents affecting cellular function > 42  Antineoplastics > 429  Miscellaneous > 4291  Other Antitumors
Drug groups > Antineoplastic > DG01918  Tyrosine kinase inhibitor
Drug groups > Metabolizing enzyme substrate > DG01633  CYP3A/CYP3A4 substrate > DG02913  CYP3A4 substrate
Target-based classification of drugs > Protein kinases > Receptor tyrosine kinases (RTK) > VEGFR family > VEGFR1 (FLT1)
Target-based classification of drugs > Protein kinases > Receptor tyrosine kinases (RTK) > VEGFR family > VEGFR3 (FLT4)
Target-based classification of drugs > Protein kinases > Receptor tyrosine kinases (RTK) > RET family > RET* [HSA_VAR:5979v1 5979v2]
New drug approvals in the USA [br08319.html] > New molecular entities and new therapeutic biological products
New drug approvals in Japan [br08318.html] > Drugs with new active ingredients
New drug approvals in the USA, Europe and Japan [br08328.html] > Approval dates by FDA, EMA and PMDA
Drug metabolizing enzymes and transporters [br08309.html] > Drug metabolizing enzymes
Pharmacogenomic biomarkers [br08341.html] > Somatic variations in targeted cancer therapies

Comment
Treatment of solid tumors
Therapeutic category: 4291
ATC code: L01EX22
Product: D11713<JP/US>

Cross-references
CAS: 2152628-33-4
PubChem: 405226579
PDB-CCD: Q6G[PDBj]
